Organism: Homo sapiens
Type: enzyme
EC: 2.3.2.27
Location: Peripheral membrane protein; Lysosome; Cytoplasmic vesicle; Membrane; secretory vesicle; Peripheral membrane protein (Potential); Endosome; synaptic vesicle membrane
General function: Involved in protein binding
Specific function: E3 ubiquitin-protein ligase which accepts ubiquitin from an E2 ubiquitin-conjugating enzyme in the form of a thioester and then directly transfers the ubiquitin to substrates. May play a role in the establisment and maintenance of neuronal transmission and plasticity via its ubiquitin-protein ligase activity
Domains: zf-C3HC4 (PF00097)

## Associated metabolites
Adenosine monophosphate; Pyrophosphate; Adenosine triphosphate; Phosphate

## Gene Ontology
Function: ion binding; cation binding; metal ion binding; binding; transition metal ion binding; zinc ion binding; protein binding

## References
PMID 15489334, PMID 19690332, PMID 11230166, PMID 14561866, PMID 11427537

Protein: E3 ubiquitin-protein ligase ZNRF1 (gene ZNRF1, UniProt Q8ND25, HMDBP09320, locus 16q23.1); also called Nerve injury-induced gene 283 protein, Zinc/RING finger protein 1